# Populin
KEGG compound C10823

## Properties
  Formula: C20H22O8
  Exact mass: 390.1315
  Mol weight: 390.38

## Classification
  Glycosides > O-glycosides > Phenolic glycosides

## Cross-references
  CAS: 99-17-2
  PubChem: 13006
  KNApSAcK: C00002667
  NIKKAJI: J4.964F
